MiRNAs during Endoplasmic Reticulum Stress Induced Apoptosis in Digestive Cancer
The Role of miRNAs during Endoplasmic Reticulum Stress Induced Apoptosis in Digestive Cancer. Yujing Zhang, et al. J Cancer. 2021;12(22):6787-6795. PMC8517994, F2

miRNAs regulate the function of ER stress in digestive cancer. (1) miR199a/214 targets XBP-1 to induce apoptosis in liver cancer; miR-3091-3p targets Atg9b to enhance ER stress induced apoptosis in liver cancer; miR-663 targets FGFB1 to inhibit ER stress induced apoptosis in liver cancer; miR221/222 promotes ER stress induced apoptosis in liver cancer; (2) miR370 targets HERPUD1 to promote survival pathway of ER stress in gastric cancer; miR-379-5p targets GRP78 to inhibit survival pathway of ER stress in gastric cancer; miR-143 targets ORP8 to inhibit ER stress and downstream pathway to inhibit apoptosis in gastric cancer; miR-133a-3p enhances ER stress induced apoptosis in gastric cancer; (3) miR-451 targets BAP31 thus inhibit ER stress induced apoptosis in colorectal cancer; miR-7112-3p targets PERK to inhibit ER stress induced apoptosis in colorectal cancer; miR-103a-3p inhibits pro-apoptosis function of ER stress.

Automatic matches of the figure's words to Homo sapiens gene names (unchecked): ATG9B, HERPUD1, XBP1, FAS, EIF2A
Automatic matches of the figure's words to Mus musculus gene names (unchecked): Atg9b, Herpud1, Xbp1, Fasl, Fas, Eif2a
